polr3k (ZFIN:ZDB-GENE-040718-291)
Organism: Danio rerio
Type: Gene Ontology causal activity model

Annotated activities:
- polr3k acts causally upstream of or within hematopoietic stem cell homeostasis [mutant phenotype: PMID 27151951]